Adrenomedullin
KEGG compound C16127

Properties:
  Sequence: Tyr Arg Gln Ser Met Asn Asn Phe Gln Gly Leu Arg Ser Phe Gly Cys Arg Phe Gly Thr Cys Thr Val Gln Lys Leu Ala His Gln Ile Tyr Gln Phe Thr Asp Lys Asp Lys Asp Asn Val Ala Pro Arg Ser Lys Ile Ser Pro Gln Gly Tyr-NH2 (Disulfide bridge: 16-21)
  Type: Peptide
  Organism: Homo sapiens

Classification:
  Bioactive peptides > Cardiovascular peptides > Adrenomedullin

Cross-references:
  CAS: 148498-78-6
  PubChem: 47205437
  NIKKAJI: J2.798.242E
